ZNF3: pathway-derived functional interactions
Reactome functional interaction network. Organism: Homo sapiens.

ZNF3 is acted on by [expression control] CTCF, EGR1, ESR1, GABPA, MAFF, MAFK, MAX, MYC, RAD21, SP2.